Sos2 (MGI:MGI:98355)
Organism: Mus musculus
Type: Gene Ontology causal activity model

Annotated activities:
- Sos2 has guanyl-nucleotide exchange factor activity [direct assay: PMID 14712229]
- Sos2 acts causally upstream of or within regulation of pro-B cell differentiation [genetic interaction: PMID 24043312]
- Sos2 acts causally upstream of or within small GTPase-mediated signal transduction [mutant phenotype: PMID 15728722]
- Sos2 acts causally upstream of or within regulation of T cell proliferation [genetic interaction: PMID 24043312]
- Sos2 acts causally upstream of or within regulation of T cell differentiation in thymus [genetic interaction: PMID 24043312]
- Sos2 acts causally upstream of or within B cell homeostasis [genetic interaction: PMID 24043312]
- Sos2 acts causally upstream of or within lymphocyte homeostasis [genetic interaction: PMID 24043312]